Type: protein
Organism: Homo sapiens

Targets:
- [this protein] up-regulates ARDS (phenotype) (indirect). PMID 32446778
- [this protein] up-regulates Angiogenesis (phenotype) (indirect). PMID 17326328
- [this protein] up-regulates Cell_migration (phenotype) (indirect). PMID 24041156
- [this protein] up-regulates Inflammation (phenotype) (indirect). PMID 18231581
- [this protein] up-regulates Metastasis (phenotype) (indirect). PMID 24041156
- [this protein] up-regulates CXCR1 by binding. PMID 11350788
- [this protein] up-regulates CXCR2 by binding. PMID 11350788

Regulator: CXCL8
Identifier: P10145
Protein name: Interleukin-8